Caption: The biosynthetic pathway of phenolic acids in Salvia species. TAT: tyrosine aminotransferase; HPPR: 4-hydroxyphenylpyruvate reductase; HPPD: 4-hydroxyphenylpyruvated dioxygenase; PAL: phenylalanine ammonia-lyase; C4H: cinnamic acid 4-hydroxylase; 4CL: 4-coumarate-CoA ligase; RAS: hydroxycinnamoyl-CoA: hydroxyphenyllactate hydroxycinnamoyl transferase; caffeoyl-4′-HPLA: caffeoyl-4′-hydroxyphenyllactic acid; 4-coumaroyl-4′-HPLA: 4-coumaroyl-4′-hydroxyphenyllactic acid; 4-coumaroyl-3′,4′-DHPLA: 4-coumaroyl-3′,4′-dihydroxyphenyllactic acid; 3-H: hydroxycinnamoyl-hydroxyphenyllactate 3-hydroxylase, 3′-H: hydroxycinnamoyl-hydroxyphenyllactate 3′-hydroxylase. Solid line: the verified biosynthesis process; dotted line: proposed biosynthesis processes.
Paper: Biosynthesis, Chemistry, and Pharmacology of Polyphenols from Chinese Salvia Species: A Review. Jie Wang, et al. Molecules. 2019 Jan;24(1):155. PMC6337547, F1
Pathway figure: The biosynthetic pathway of phenolic acids in Salvia species
